MNXR104223: N-acetylglucosamine-6-sulfatase, lysosomal

Reaction: Keratan sulfate II (core 2-linked), degradation product 4 (MNXM12001) + sulfate (MNXM58) = Keratan sulfate II (core 2-linked), degradation product 3 (MNXM8807) + H2O (WATER)
Not balanced or not checked.

The same reaction in each source database:
- BiGG S6TASE23ly (N-acetylglucosamine-6-sulfatase, lysosomal): H+ + Keratan sulfate II (core 2-linked), degradation product 4 + Sulfate = H2O H2O + Keratan sulfate II (core 2-linked), degradation product 3
